Caption: Response mechanism of ginseng to rusty root symptoms. “?” means not validated; The solid arrows indicate the direct action and the dotted arrows indicate the indirect action. Environmental stress induces oxidative stress, which activates the ETI system and stimulates the synthesis of SA, MeJA, and ABA in ginseng tissues. SA and MeJA induce the accumulation of phenolic, alkaloid, and alcohol metabolites. SA and MeJA also induce lipid and fatty acid metabolism and enhance membrane stability against stress. The production of antioxidant enzymes such as CAT and SOD and the peroxisome regulation affect ROS accumulation in tissues. Meanwhile, DEGs in PTI and ETI in ginseng epidermal tissues may promote PR proteins' production and hypersensitive responses against external stresses. The activation of the phenylpropanoid biosynthesis pathway enhances the production of phenolic metabolites on the one hand. It may increase the accumulation of lignin and promote the cell wall's reinforcement on the other hand. The reinforcement of the cell wall and the enhancement of membrane stability together constitute a physical defense in ginseng tissues
Paper: Metabolome and transcriptome analysis reveals the molecular profiles underlying the ginseng response to rusty root symptoms. Xingbo Bian, et al. BMC Plant Biol. 2021;21:215. PMC8117609, F8
Pathway figure: Metabolome and transcriptome analysis reveals the molecular profiles underlying the ginseng response to rusty root symptoms
